Organism: Caldanaerobacter subterraneus subsp. tengcongensis (strain DSM 15242 / JCM 11007 / NBRC 100824 / MB4) (Thermoanaerobacter tengcongensis)

Sub-pathway: chorismate from D-erythrose 4-phosphate and phosphoenolpyruvate
Step 2 of 7: 3-dehydroquinate synthase, gene aroB (TTE1011), UniProt Q8RB14, EC 4.2.3.4
  7-phospho-2-dehydro-3-deoxy-D-arabino-heptonate = 3-dehydroquinate + phosphate [RHEA:21968]
  Cofactors: NAD(+), Co(2+), Zn(2+)
  Location: Cytoplasm
  Function: Catalyzes the conversion of 3-deoxy-D-arabino-heptulosonate 7-phosphate (DAHP) to dehydroquinate (DHQ).
  Evidence for the pathway: by sequence model
Step 3 of 7: 3-dehydroquinate dehydratase, gene aroQ (TTE1279), UniProt Q8RAE4, EC 4.2.1.10
  3-dehydroquinate = 3-dehydroshikimate + H2O [RHEA:21096]
  Function: Catalyzes a trans-dehydration via an enolate intermediate.
  Evidence for the pathway: by sequence model
Step 4 of 7: Shikimate dehydrogenase (NADP(+)), gene aroE (TTE1261), UniProt Q8RAG2, EC 1.1.1.25
  shikimate + NADP(+) = 3-dehydroshikimate + NADPH + H(+) [RHEA:17737]
  Evidence for the pathway: by sequence model
Step 5 of 7: Shikimate kinase, gene aroK (TTE1275), UniProt Q8RAE8, EC 2.7.1.71
  shikimate + ATP = 3-phosphoshikimate + ADP + H(+) [RHEA:13121]
  Cofactors: Mg(2+)
  Location: Cytoplasm
  Evidence for the pathway: by sequence model
Step 6 of 7: 3-phosphoshikimate 1-carboxyvinyltransferase, gene aroA (TTE1015), UniProt Q8RB11, EC 2.5.1.19
  3-phosphoshikimate + phosphoenolpyruvate => 5-O-(1-carboxyvinyl)-3-phosphoshikimate + phosphate [RHEA:21256]
  Location: Cytoplasm
  Function: Catalyzes the transfer of the enolpyruvyl moiety of phosphoenolpyruvate (PEP) to the 5-hydroxyl of shikimate-3-phosphate (S3P) to produce enolpyruvyl shikimate-3-phosphate and inorganic phosphate.
  Evidence for the pathway: by sequence model
Step 7 of 7: Chorismate synthase, gene aroC (TTE1711), UniProt Q8R9A6, EC 4.2.3.5
  5-O-(1-carboxyvinyl)-3-phosphoshikimate = chorismate + phosphate [RHEA:21020]
  Cofactors: FMNH2
  Function: Catalyzes the anti-1,4-elimination of the C-3 phosphate and the C-6 proR hydrogen from 5-enolpyruvylshikimate-3-phosphate (EPSP) to yield chorismate, which is the branch point compound that serves as the starting substrate for the three terminal pathways of aromatic amino acid biosynthesis. This reaction introduces a second double bond into the aromatic ring system.
  Evidence for the pathway: by sequence model

Pathway: chorismate biosynthesis (metabolic intermediate biosynthesis) in Caldanaerobacter subterraneus subsp. tengcongensis (strain DSM 15242 / JCM 11007 / NBRC 100824 / MB4) (Thermoanaerobacter tengcongensis).
